# 1-phenylbiguanide
Type: synthetic organic

Targets:
- 5-HT3A [HTR3A] (agonist; pKi 4.7-5.6; human; PMID 7565620, 9463477, 11489465, 7790853, 8818349)
- 5-HT3A [HTR3A] (agonist, selective; pEC50 4.1; human; PMID 8848005)
- 5-HT3A [Htr3a] (agonist, partial agonist; pKi 6.2; mouse; PMID 7790853)
- 5-HT3A [Htr3a] (agonist, partial agonist; pEC50 4.5; mouse; PMID 7984286)
- 5-HT3AB [HTR3A|HTR3B] (agonist; pKi 4.9; human; PMID 11489465)